Pathway: tRNA modification
Organism: Coxiella burnetii (strain CbuG_Q212) (Coxiella burnetii (strain Q212))

Class: tRNA modification

Member: tRNA-cytidine(32) 2-sulfurtransferase, gene ttcA (CbuG_0937), UniProt B6J031, EC 2.8.1.-
  cytidine(32) in tRNA + S-sulfanyl-L-cysteinyl-[cysteine desulfurase] + AH2 + ATP => 2-thiocytidine(32) in tRNA + L-cysteinyl-[cysteine desulfurase] + A + AMP + diphosphate + H(+) [RHEA:57048]
  Cofactors: Mg(2+), [4Fe-4S] cluster
  Location: Cytoplasm
  Evidence for the pathway: by sequence model
